Target: GDF5
Organism: Homo sapiens
Identifier: P43026
Protein name: Growth/differentiation factor 5

Regulation collected from pathway and interaction resources:
- BMPR1A (Bone morphogenetic protein receptor type-1A) acts on GDF5 [CellCall, HINT, HPRD, IntAct, Lit-BM-17, PhosphoPoint; PMID 16127465, 19229295, 21543859, 26385096, 9525338, 11282024]
- BMPR1B (Bone morphogenetic protein receptor type-1B) acts on GDF5 [CellCall, HINT, HPMR, HPRD, IntAct, Lit-BM-17, PhosphoPoint; PMID 16127465, 19229295, 9525338, 15569154, 11282024]
- BMPR2 (Bone morphogenetic protein receptor type-2) acts on GDF5 [CellCall, HINT, HPRD, InnateDB, Lit-BM-17, PhosphoPoint; PMID 18342887, 19229295, 9525338]
- NOG (Noggin) inhibits GDF5 [CellChatDB-cofactors, KEGG-MEDICUS, SIGNOR, Wang; PMID 19956691, 21976273]
- ACVR1 (Activin receptor type-1) acts on GDF5 [HPRD, PhosphoPoint; PMID 8702914]
- ACVR2A (Activin receptor type-2A) acts on GDF5 [HPRD, PhosphoPoint; PMID 8702914]
- ACVR2B (Activin receptor type-2B) acts on GDF5 [HPRD, PhosphoPoint; PMID 8702914]
- Signalling regulators without a cited paper, each inhibits GDF5: BMP3, LEFTY1, LEFTY2 [CellChatDB-cofactors]; CHRD [CellChatDB-cofactors, KEGG-MEDICUS, Wang]; GREM1, GREM2, NBL1 [CellChatDB-cofactors, KEGG-MEDICUS]
- DEAF1 (Deformed epidermal autoregulatory factor 1 homolog) induces transcription of GDF5 [ExTRI, TRRUST, DoRothEA confidence D; PMID 23825960, 24861163]
- SP1 (Transcription factor Sp1) induces transcription of GDF5 [ExTRI, TRRUST, DoRothEA confidence D; PMID 23825960, 24861163]
- SP3 (Transcription factor Sp3) induces transcription of GDF5 [ExTRI, TRRUST, DoRothEA confidence D; PMID 23825960, 24861163]
- SOX11 (Transcription factor SOX-11) induces transcription of GDF5 [ExTRI, NTNU.Curated; PMID 23356643]
- TRPS1 (Zinc finger transcription factor Trps1) represses transcription of GDF5 [GEREDB, SIGNOR; PMID 18363966]
- YY1 (Transcriptional repressor protein YY1) induces transcription of GDF5 [ExTRI, NTNU.Curated; PMID 22929025]
- hsa-miR-21 targets the mRNA of GDF5 [miRTarBase; PMID 24577233]
- hsa-miR-7-5p targets the mRNA of GDF5 [miRTarBase; PMID 27583982]

Intercellular roles and location: cell surface ligand, extracellular, intracellular, ligand, plasma membrane, secreted, transmembrane
SignaLink pathways: TGF